cadaverine biosynthesis

Organisms with evidence: Pseudoselenomonas ruminantium, Escherichia coli str. K-12 substr. MG1655, Aliivibrio salmonicida LFI1238, Streptomyces coelicolor A3(2), Streptomyces pilosus
Source: MetaCyc

Identifier: PWY0-1601
Synonyms: acid resistance system 4; L-lysine-dependent acid resistance
Pathway class: Acid Resistance; Amide, Amidine, Amine, and Polyamine Biosynthesis
Part of: superpathway of polyamine biosynthesis I
Expected taxonomic range: Archaea; Bacteria

Steps:
1. L-lysine + H+ => cadaverine + CO2 (EC 4.1.1.18; LYSDECARBOX-RXN)
   enzyme: L-lysine decarboxylase, gene not recorded; cofactors: pyridoxal 5'-phosphate; activated by Fe2+
   enzyme: L-lysine decarboxylase [Selenomonas ruminantium], encoded by ldc (O50657); inhibited by DL -α-difluoromethyllysine (competitive), difluoromethylornithine (competitive)
   enzyme: lysine decarboxylase [Escherichia coli], encoded by ldcC (b0186); cofactors: pyridoxal 5'-phosphate; inhibited by pppGpp, ppGpp, putrescine, spermidine; located in cytosol
   enzyme: L-lysine decarboxylase [Aliivibrio salmonicida], encoded by bibA (B6EP92)
   enzyme: L-lysine decarboxylase, gene not recorded
   enzyme: L-lysine decarboxylase [Streptomyces coelicolor], encoded by desA (Q9L072); cofactors: pyridoxal 5'-phosphate
   enzyme: L-lysine decarboxylase, gene not recorded; cofactors: pyridoxal 5'-phosphate
   enzyme: lysine decarboxylase [Escherichia coli], encoded by cadA (b4131); cofactors: pyridoxal 5'-phosphate; inhibited by ppGpp, 6-aminohexanoate (competitive); located in cytosol
   enzyme: lysine decarboxylase [Streptomyces pilosus], encoded by desA

Genes (5): ldc, ldcC, bibA, desA, cadA
